Possible Homo sapiens genes, matched automatically to the figure's text: AIM2, GSDMD, TYK2, CGAS, GBP2, GBP1, GBP5, TBK1, IRF3, STAT2

Caption: The AIM2 inflammasome activation signaling pathway. After AIM2 recognizes the virus dsDNA in the cytoplasm, it forms AIM2-ASC-Pro-Caspase-1, activates Caspase-1, cleaves Pro-IL-18, Pro-IL-1β and GSDMD, secretes IL-18, IL-1β and causes pyroptosis, which is the classic signaling pathway; Non-classical signaling pathways: GBPs cleave PCV, expose bacterial dsDNA, activate the classical signaling pathway of the AIM2 inflammasome after recognition by AIM2, and the remaining dsDNA generates GBPs through the cGAS-STING signaling pathways for bacterial lysis
Paper: The role of AIM2 in inflammation and tumors. Dalang Yu, et al. Front Immunol. 2024;15(NA). PMC11588630, F1
Pathway figure: AIM2 inflammasome activation signaling pathway
